SynGO synapse annotation of Snap91
GO-CAM causal activity model. Organism: Rattus norvegicus.
Rationale: The authors use siRNA to knock down AP180 in cultured rat hippocampal neurons. Using synaptobrevin pHlourin they find a defect in internalization of synaptobrevin. However, there is no defect in internalization of vGlut pHlourin. They thus argue that AP180 is not involved in synaptic vesicle endocytosis per se but in the sorting of synaptobrevin to synaptic vesicles. 27/5/3017 Pim Expert has selected term 'synaptic vesicle endocytosis (GO:0048488)', and state in the description field: "They thus argue that AP180 is not involved in synaptic vesicle endocytosis per se but in the sorting of synaptobrevin to synaptic vesicles.". AP180 is described in literature as an adapter protein involved in the selection of cargo for clathrin mediated endocytosis. These data show that AP180 does this for some (synaptobrevin), not all (VGlut) SV cargo's. Since synaptobrevin is a SV component I can agree to apply the term 'synaptic vesicle endocytosis (GO:0048488)' to it. In the definition of this term the aggregation of cargo adapters is part of the endocytosis process (so the "regulates...." box does not have to be checked). So, I agree to this annotation.. Experimental description: From materials and methods "Primary neuronal cultures were prepared from hippocampi of P1-P3 Wistar rats".
Gene products: Snap91

Annotated activities:
1. activity of Snap91 [RNAi, cell-based assay, genetically encoded fluorescent electrophysiology assay: PMID 21808019]
   part of: synaptic vesicle endocytosis (occurs in hippocampal formation) [PMID 21808019]